Organism: Clostridium novyi (strain NT)

Sub-pathway: L-valine from pyruvate
Step 2 of 4: Ketol-acid reductoisomerase (NADP(+)), gene ilvC (NT01CX_2028), UniProt A0Q0E9, EC 1.1.1.86
  (2R)-2,3-dihydroxy-3-methylbutanoate + NADP(+) = (2S)-2-acetolactate + NADPH + H(+) [RHEA:22068]
  (2R,3R)-2,3-dihydroxy-3-methylpentanoate + NADP(+) = (S)-2-ethyl-2-hydroxy-3-oxobutanoate + NADPH + H(+) [RHEA:13493]
  Cofactors: Mg(2+)
  Function: Involved in the biosynthesis of branched-chain amino acids (BCAA). Catalyzes an alkyl-migration followed by a ketol-acid reduction of (S)-2-acetolactate (S2AL) to yield (R)-2,3-dihydroxy-isovalerate. In the isomerase reaction, S2AL is rearranged via a Mg-dependent methyl migration to produce 3-hydroxy-3-methyl-2-ketobutyrate (HMKB). In the reductase reaction, this 2-ketoacid undergoes a metal-dependent reduction by NADPH to yield (R)-2,3-dihydroxy-isovalerate.
  Evidence for the pathway: by sequence model
Step 3 of 4: Dihydroxy-acid dehydratase, gene ilvD (NT01CX_2027), UniProt A0Q0E8, EC 4.2.1.9
  (2R)-2,3-dihydroxy-3-methylbutanoate => 3-methyl-2-oxobutanoate + H2O [RHEA:24809]
  (2R,3R)-2,3-dihydroxy-3-methylpentanoate => (S)-3-methyl-2-oxopentanoate + H2O [RHEA:27694]
  Cofactors: [2Fe-2S] cluster, Mg(2+)
  Function: Functions in the biosynthesis of branched-chain amino acids. Catalyzes the dehydration of (2R,3R)-2,3-dihydroxy-3-methylpentanoate (2,3-dihydroxy-3-methylvalerate) into 2-oxo-3-methylpentanoate (2-oxo-3-methylvalerate) and of (2R)-2,3-dihydroxy-3-methylbutanoate (2,3-dihydroxyisovalerate) into 2-oxo-3-methylbutanoate (2-oxoisovalerate), the penultimate precursor to L-isoleucine and L-valine, respectively.
  Evidence for the pathway: by sequence model

Pathway: L-valine biosynthesis (amino-acid biosynthesis) in Clostridium novyi (strain NT).
